Organism: Methanosphaera stadtmanae (strain ATCC 43021 / DSM 3091 / JCM 11832 / MCB-3)

Sub-pathway: O-acetyl-L-homoserine from L-homoserine
Step 1 of 1: Homoserine O-acetyltransferase, gene metXA (Msp_0676), UniProt Q2NGH9, EC 2.3.1.31
  L-homoserine + acetyl-CoA = O-acetyl-L-homoserine + CoA [RHEA:13701] PMID:28581482
  Location: Cytoplasm
  Evidence for the pathway: by sequence model

Pathway: L-methionine biosynthesis via de novo pathway (amino-acid biosynthesis) in Methanosphaera stadtmanae (strain ATCC 43021 / DSM 3091 / JCM 11832 / MCB-3).
